C1c-C4a:C1b-*:C1c+O1a-C1c+O4a
KEGG reaction class RC00435 (atom-type changes at the reaction centre, the different atoms and the matched atoms)

[Substrate-product pairs]
* L-Glyceraldehyde / 2-Dehydro-3-deoxy-L-galactonate
* D-Glyceraldehyde 3-phosphate / 2-Dehydro-3-deoxy-6-phospho-D-galactonate
* 2-Dehydro-3,6-dideoxy-6-sulfo-D-gluconate / (2S)-3-Sulfolactaldehyde
* D-Glyceraldehyde 3-phosphate / 2-Dehydro-3-deoxy-6-phospho-D-gluconate
* D-Arabinose 5-phosphate / 3-Deoxy-D-manno-octulosonate 8-phosphate
* 5-Dehydro-4-deoxy-D-glucarate / 2-Hydroxy-3-oxopropanoate
* 2-Hydroxy-3-oxopropanoate / 2-Dehydro-3-deoxy-D-glucarate
* (S)-Lactaldehyde / 2-Dehydro-3-deoxy-L-rhamnonate
* (R)-Lactaldehyde / 2-Dehydro-3-deoxy-D-fuconate
* D-Erythrose 4-phosphate / 2-Dehydro-3-deoxy-D-arabino-heptonate 7-phosphate
* 2-Dehydro-3-deoxy-D-gluconate / D-Glyceraldehyde
* D-Erythrose 4-phosphate / Reduced FMN
* D-Glyceraldehyde / 2-Dehydro-3-deoxy-D-galactonate

[Reactions]
* 2-Dehydro-3-deoxy-L-galactonate <=> Pyruvate + L-Glyceraldehyde (R10550)
* 2-Dehydro-3-deoxy-6-phospho-D-galactonate <=> Pyruvate + D-Glyceraldehyde 3-phosphate (R01064)
* 2-Dehydro-3,6-dideoxy-6-sulfo-D-gluconate <=> (2S)-3-Sulfolactaldehyde + Pyruvate (R11213)
* 2-Dehydro-3-deoxy-6-phospho-D-gluconate <=> D-Glyceraldehyde 3-phosphate + Pyruvate (R05605)
* 3-Deoxy-D-manno-octulosonate 8-phosphate + Orthophosphate <=> Phosphoenolpyruvate + D-Arabinose 5-phosphate + H2O (R03254)
* 5-Dehydro-4-deoxy-D-glucarate <=> Pyruvate + 2-Hydroxy-3-oxopropanoate (R02754)
* 2-Hydroxy-3-oxopropanoate + Pyruvate <=> 2-Dehydro-3-deoxy-D-glucarate (R03277)
* 2-Dehydro-3-deoxy-L-rhamnonate <=> (S)-Lactaldehyde + Pyruvate (R02261)
* 2-Dehydro-3-deoxy-D-fuconate <=> Pyruvate + (R)-Lactaldehyde (R03081)
* Phosphoenolpyruvate + D-Erythrose 4-phosphate + H2O <=> 2-Dehydro-3-deoxy-D-arabino-heptonate 7-phosphate + Orthophosphate (R01826)
* 2-Dehydro-3-deoxy-D-gluconate <=> D-Glyceraldehyde + Pyruvate (R08570)
* Reduced FMN + Oxygen <=> Dimethylbenzimidazole + D-Erythrose 4-phosphate + H2O (R09083)
* 2-Dehydro-3-deoxy-D-galactonate <=> Pyruvate + D-Glyceraldehyde (R10616)

[Pathways]
* Pentose phosphate pathway (rn00030)
* Pentose and glucuronate interconversions (rn00040)
* Fructose and mannose metabolism (rn00051)
* Galactose metabolism (rn00052)
* Ascorbate and aldarate metabolism (rn00053)
* Phenylalanine, tyrosine and tryptophan biosynthesis (rn00400)
* Biosynthesis of various nucleotide sugars (rn00541)
* Metabolic pathways (rn01100)
* Biosynthesis of secondary metabolites (rn01110)
* Microbial metabolism in diverse environments (rn01120)
* Carbon metabolism (rn01200)
* Biosynthesis of amino acids (rn01230)
* Biosynthesis of nucleotide sugars (rn01250)

[Orthologs]
* 2-dehydro-3-deoxyphosphogluconate aldolase / (4S)-4-hydroxy-2-oxoglutarate aldolase [EC:4.1.2.14 4.1.3.42] (K01625)
* 3-deoxy-7-phosphoheptulonate synthase [EC:2.5.1.54] (K01626)
* 2-dehydro-3-deoxyphosphooctonate aldolase (KDO 8-P synthase) [EC:2.5.1.55] (K01627)
* 2-dehydro-3-deoxyglucarate aldolase [EC:4.1.2.20] (K01630)
* 2-dehydro-3-deoxyphosphogalactonate aldolase [EC:4.1.2.21] (K01631)
* 3-deoxy-7-phosphoheptulonate synthase [EC:2.5.1.54] (K03856)
* 5,6-dimethylbenzimidazole synthase [EC:1.13.11.79] (K04719)
* 2-dehydro-3-deoxy-phosphogluconate/2-dehydro-3-deoxy-6-phosphogalactonate aldolase [EC:4.1.2.55] (K11395)
* 2-dehydro-3-deoxy-L-rhamnonate aldolase [EC:4.1.2.53] (K12660)
* 3-deoxy-7-phosphoheptulonate synthase / chorismate mutase [EC:2.5.1.54 5.4.99.5] (K13853)
* 2-dehydro-3-deoxy-phosphogluconate aldolase [EC:4.1.2.14] (K17463)
* L-threo-3-deoxy-hexylosonate aldolase [EC:4.1.2.54] (K18103)
* 2-dehydro-3-deoxy-D-gluconate aldolase [EC:4.1.2.51] (K18127)
* 2-keto-3-deoxy-L-rhamnonate aldolase [EC:4.1.2.53] (K18339)
* 2-dehydro-3,6-dideoxy-6-sulfogluconate aldolase [EC:4.1.2.58] (K28634)
